bosutinib
Mus musculus, Comparative Toxicogenomics Database, MeSH C471992

Bosutinib results in increased expression of protein:
- Cdkn1a, Cdkn1b (PMID 17129604)
- Gsdmd, Nlrp3 (PMID 39134127)

Bosutinib results in decreased expression of protein:
- Akt1, Cdc25a, Cdk2 (PMID 17129604)

Bosutinib results in increased expression of mRNA:
- Casp1, Gsdmd, Nlrp3 (PMID 39134127)

Bosutinib results in decreased activity of protein:
- Cdk2 (PMID 17129604)
- Egfr (PMID 18385429)

Bosutinib results in decreased phosphorylation of protein:
- Akt1 (PMID 17129604)

Bosutinib affects the localization of protein:
- Ccnd3 (PMID 17129604)

Bosutinib results in increased secretion of protein:
- Il1b (PMID 39134127)

Interactions in context:
- Acetylcysteine inhibits the reaction [bosutinib results in increased activity of CASP1 protein] (PMID 39134127)
- Acetylcysteine inhibits the reaction [bosutinib results in increased expression of CASP1 mRNA] (PMID 39134127)
- bosutinib results in increased activity of and results in increased cleavage of CASP1 protein (PMID 39134127)
- Imatinib Mesylate inhibits the reaction [bosutinib results in increased activity of CASP1 protein] (PMID 39134127)
- N-(1,2,3,5,6,7-hexahydro-S-indacen-4-ylcarbamoyl)-4-(2-hydroxy-2-propanyl)-2-furansulfonamide inhibits the reaction [bosutinib results in increased activity of and results in increased cleavage of CASP1 protein] (PMID 39134127)
- N-(1,2,3,5,6,7-hexahydro-S-indacen-4-ylcarbamoyl)-4-(2-hydroxy-2-propanyl)-2-furansulfonamide inhibits the reaction [bosutinib results in increased expression of CASP1 mRNA] (PMID 39134127)
- [bosutinib co-treated with Imatinib Mesylate] affects the localization of CCND3 protein (PMID 17129604)
- Imatinib Mesylate promotes the reaction [bosutinib results in decreased expression of CDC25A protein] (PMID 17129604)
- Imatinib Mesylate promotes the reaction [bosutinib results in increased expression of CDKN1B protein] (PMID 17129604)
- N-(1,2,3,5,6,7-hexahydro-S-indacen-4-ylcarbamoyl)-4-(2-hydroxy-2-propanyl)-2-furansulfonamide inhibits the reaction [bosutinib results in increased expression of GSDMD mRNA] (PMID 39134127)
- N-(1,2,3,5,6,7-hexahydro-S-indacen-4-ylcarbamoyl)-4-(2-hydroxy-2-propanyl)-2-furansulfonamide inhibits the reaction [bosutinib results in increased expression of GSDMD protein] (PMID 39134127)
- Acetylcysteine inhibits the reaction [bosutinib results in increased secretion of IL1B protein] (PMID 39134127)
- N-(1,2,3,5,6,7-hexahydro-S-indacen-4-ylcarbamoyl)-4-(2-hydroxy-2-propanyl)-2-furansulfonamide inhibits the reaction [bosutinib results in increased secretion of IL1B protein] (PMID 39134127)
- N-(1,2,3,5,6,7-hexahydro-S-indacen-4-ylcarbamoyl)-4-(2-hydroxy-2-propanyl)-2-furansulfonamide inhibits the reaction [bosutinib results in increased expression of NLRP3 mRNA] (PMID 39134127)
- N-(1,2,3,5,6,7-hexahydro-S-indacen-4-ylcarbamoyl)-4-(2-hydroxy-2-propanyl)-2-furansulfonamide inhibits the reaction [bosutinib results in increased expression of NLRP3 protein] (PMID 39134127)

Effects on cell and tissue processes:
- bosutinib inhibits the reaction [ponatinib results in decreased cellular metabolic process], in Liver, Cell Line, Transformed (PMID 39134127)
- bosutinib results in decreased cellular metabolic process, in Liver, Cell Line, Transformed (PMID 39134127)
- [lipopolysaccharide, Escherichia coli O111 B4 affects heterocycle metabolic process] which results in increased abundance of bosutinib, in Colon (PMID 38729284)
- Acetylcysteine inhibits the reaction [bosutinib results in increased lactate dehydrogenase activity], in Liver, Cell Line, Transformed, Extracellular Fluid (PMID 39134127)
- [bosutinib results in decreased membrane organization] which results in increased lactate dehydrogenase activity, in Liver, Cell Line, Transformed, Extracellular Fluid (PMID 39134127)
- bosutinib results in increased lactate dehydrogenase activity, in Liver, Cell Line, Transformed, Extracellular Fluid (PMID 39134127)
- N-(1,2,3,5,6,7-hexahydro-S-indacen-4-ylcarbamoyl)-4-(2-hydroxy-2-propanyl)-2-furansulfonamide inhibits the reaction [[bosutinib results in decreased membrane organization] which results in increased lactate dehydrogenase activity], in Liver, Cell Line, Transformed, Extracellular Fluid (PMID 39134127)
- bosutinib results in decreased membrane organization, in Liver, Cell Line, Transformed (PMID 39134127)
- Acetylcysteine inhibits the reaction [[bosutinib results in increased reactive oxygen species metabolic process] which results in increased abundance of Reactive Oxygen Species], in Liver, Cell Line, Transformed (PMID 39134127)
- bosutinib results in increased reactive oxygen species metabolic process, in Liver, Cell Line, Transformed (PMID 39134127)
- [bosutinib results in increased reactive oxygen species metabolic process] which results in increased abundance of Reactive Oxygen Species, in Liver, Cell Line, Transformed (PMID 39134127)
- Acetylcysteine inhibits the reaction [bosutinib affects regulation of mitochondrial membrane potential], in Liver, Cell Line, Transformed, Mitochondria (PMID 39134127)
- bosutinib affects regulation of mitochondrial membrane potential, in Liver, Cell Line, Transformed, Mitochondria (PMID 39134127)
